Organism: Pseudomonas aeruginosa (strain ATCC 15692 / DSM 22644 / CIP 104116 / JCM 14847 / LMG 12228 / 1C / PRS 101 / PAO1)

Sub-pathway: 7,8-dihydroneopterin triphosphate from GTP
Step 1 of 1: GTP cyclohydrolase 1 1, gene folE1 (PA3438), UniProt Q9HYG8, EC 3.5.4.16
  GTP + H2O = 7,8-dihydroneopterin 3'-triphosphate + formate + H(+) [RHEA:17473]
Step 1 of 1: GTP cyclohydrolase 1 2, gene folE2 (PA1674), UniProt Q9I351, EC 3.5.4.16
  GTP + H2O = 7,8-dihydroneopterin 3'-triphosphate + formate + H(+) [RHEA:17473]
Step 1 of 1: GTP cyclohydrolase FolE2, gene folE2 (PA5539), UniProt Q9HT35, EC 3.5.4.16
  GTP + H2O = 7,8-dihydroneopterin 3'-triphosphate + formate + H(+) [RHEA:17473]
  Evidence for the pathway: by sequence model

Pathway: 7,8-dihydroneopterin triphosphate biosynthesis (cofactor biosynthesis) in Pseudomonas aeruginosa (strain ATCC 15692 / DSM 22644 / CIP 104116 / JCM 14847 / LMG 12228 / 1C / PRS 101 / PAO1).
